slco1f4 (ZFIN:ZDB-GENE-070112-2172)
GO-CAM causal activity model. Organism: Danio rerio.

Annotated activities:
- slco1f4 acts causally upstream of or within microcystin transport [PMID 26055554]
- slco1f4 acts causally upstream of or within response to hormone [PMID 26308493]